EC 3.4.21.99: spermosin (BRENDA)
Reaction: hydrolyses arginyl bonds, preferably with Pro in the P2 position
Class: Hydrolases > Acting on peptide bonds (peptidases) > Serine endopeptidases

Protein in Halocynthia roretzi: studied in [Sawada 1984a, Sawada 1984b, Sawada 1996a, Sawada 1996b, Sawada 1986, Lindsay 2004]; Q966V2 [Kodama 2002]
Natural substrates and products in Halocynthia roretzi: involved in ascidian fertilization [Sawada 1996a]; the enzyme binds to the vitelline coat plays a key role in sperm penetration through the vitelline coat during ascidian fertilization [Kodama 2002]; the enzyme plays an essential role in fertilization of Halocynthia roretzi [Lindsay 2004]
Substrates and products in Halocynthia roretzi: tert-butyloxycarbonyl-Val-Pro-Arg-4-methylcoumarin 7-amide + H2O -> tert-butyloxycarbonyl-Val-Pro + Arg-4-methylcoumarin-7-amide [Sawada 1984a, Sawada 1984b, Sawada 1996a, Sawada 1996b, Sawada 1986, Kodama 2002, Lindsay 2004]; the enzyme preferentially or specifically splits the Val-Pro-/-Arg bond in synthetic fluorogenic substrates. The enzyme prefers the Pro residue to Leu, Ser and Gly in the P2 position and prefers the Val residue to Leu, Phe and Gly in the p3 position [Lindsay 2004]
Metals and ions in Halocynthia roretzi: Ca2+ (maximum activity with 1-5 mM Ca2+, the presence of Ca2+ is not indispensable) [Sawada 1984a]; not strongly influenced by changing salt concentrations except Ca2+ [Sawada 1984a]; Ca2+ (1-10 mM, activates) [Lindsay 2004]
Inhibitors (-) in Halocynthia roretzi: antipain [Sawada 1984a, Lindsay 2004]; benzamidine [Sawada 1984a]; diisopropyl fluorophosphate [Sawada 1984a, Lindsay 2004]; EGTA [Sawada 1984a]; Gly-Val-Arg-CH2Cl [Sawada 1984a]; HgCl2 [Sawada 1984a]; N-acetyl-Leu-Leu-arginal [Sawada 1984a, Sawada 1986]; ovomucoid [Sawada 1984a]; p-aminobenzamidine [Sawada 1984a, Lindsay 2004]; phenylmethanesulfonyl fluoride [Sawada 1984a, Lindsay 2004]; Soybean trypsin inhibitor [Sawada 1984a]; ZnCl2 [Sawada 1984a]; 5-pyrrolidone-2-carboxyl-Leu-DL-arginal (0.01 mM, 25% inhibition) [Sawada 1984b]; dansyl-Leu-DL-arginal (0.01 mM, 24% inhibition) [Sawada 1984b]; N-acetyl-Leu-Leu-arginal (i.e. leupeptin, 0.01 mM, 55% inhibition) [Sawada 1984b]; N-benzoyl-Leu-arginal (0.01 mM, 15% inhibition) [Sawada 1984b]; N-benzyloxycarbonyl-Phe-Leu-arginal (0.01 mM, 93% inhibition) [Sawada 1984b]; N-benzyloxycarbonyl-Val-Pro-arginal (0.01 mM, 99% inhibition) [Sawada 1984b]; o-nitrophenyl-Leu-arginal (0.01 mM, 52% inhibition) [Sawada 1984b]; p-nitrobenzyl-Leu-arginal (0.01 mM, 26% inhibition) [Sawada 1984b]; Pro-Leu-arginal (0.01 mM, 27% inhibition) [Sawada 1984b]; Aprotinin (weak) [Lindsay 2004]; benzyloxycarbonyl-Val-Pro-Arg-H [Lindsay 2004]; dansyl-Val-Pro-Arg-H [Lindsay 2004]; Hg2+ (1 mM, strong inhibition) [Lindsay 2004]; leupeptin (weak) [Lindsay 2004]; peptidyl-Arg-H [Lindsay 2004]; Soybean trypsin inhibitor (weak) [Lindsay 2004]; Val-Pro-Arg-CH2Cl [Lindsay 2004]; Zn2+ (1 mM, strong inhibition) [Lindsay 2004]
KM in Halocynthia roretzi: 0.145 mM for tert-butyloxycarbonyl-Val-Pro-Arg-4-methylcoumarin 7-amide [Sawada 1984a]; 0.145 mM for tert-butyloxycarbonyl-Val-Pro-Arg-4-methylcoumarin 7-amide (pH 8.0) [Lindsay 2004]
Specific activity in Halocynthia roretzi: 2 µmol/min/mg [Sawada 1984a]
Source tissue in Halocynthia roretzi: spermatozoon [Sawada 1984a, Sawada 1984b, Sawada 1996b, Sawada 1986]; spermatozoon (expressed just before and during spawing season, localized on the sperm head and released into the surrounding seawater in response to the sperm reaction which occurs after the sperm binding to the vitelline coat) [Sawada 1996a]; gonad [Kodama 2002]; no activity detected in hepatopancreas, intestine and brachial basket [Kodama 2002]; spermatozoon (head region. Partially released from sperm in response to sperm activation or sperm reaction. The enzyme is expressed in the gonad from about half a month before and during the spawning season) [Lindsay 2004]
Post-translational modification in Halocynthia roretzi: proteolytic modification (preprospermosin has a MW of 41896 Da. The N-terminal sequence of the preprospermosin corresponds to a signal peptide for a nascent protein destined for initial transfer to the endoplasmic reticulum. The pro-form of spermosin may start from Ser23) [Kodama 2002]; proteolytic modification (spermosin is synthesized as a preproenzyme with a molecular mass of 42000 Da, consisting of 388 amino acid residues. The N-terminal 22 residues of preprospermosin correspond to a signal peptide. There are two forms of spermosin in the sperm: the 33000 Da spermosin is made up of the heavy chain (residues 130-388) and the light chain (residues 97-129). The 40000 Da enzyme form consists of the heavy chain (residues 130-388) and the light chain (residues 23-129)) [Lindsay 2004]
Subunits in Halocynthia roretzi: monomer (1 * 27000, SDS-PAGE) [Sawada 1984a]
Molecular weight in Halocynthia roretzi: 27000 Da (gel filtration, SDS-PAGE) [Sawada 1984a]; 33000 Da (there are two forms of spermosin in the sperm: the 33000 Da spermosin is made up of the heavy chain (residues 130-388) and the light chain (residues 97-129). The 40000 Da enzyme form consists of the heavy chain (residues 130-388) and the light chain (residues 23-129)) [Kodama 2002]; 40000 Da (there are two forms of spermosin in the sperm: the 33000 Da spermosin is made up of the heavy chain (residues 130-388) and the light chain (residues 97-129). The 40000 Da enzyme form consists of the heavy chain (residues 130-388) and the light chain (residues 23-129)) [Kodama 2002]; 33000 Da (two forms of spermosin in the sperm: the 33000 Da spermosin is made up of the heavy chain (residues 130-388) and the light chain (residues 97-129). The 40000 Da enzyme form consists of the heavy chain (residues 130-388) and the light chain (residues 23-129)) [Lindsay 2004]; 40000 Da (two forms of spermosin in the sperm: the 33000 Da spermosin is made up of the heavy chain (residues 130-388) and the light chain (residues 97-129). The 40000 Da enzyme form consists of the heavy chain (residues 130-388) and the light chain (residues 23-129)) [Lindsay 2004]
pH optimum in Halocynthia roretzi: 8.5-9 [Sawada 1984a, Lindsay 2004]
pI in Halocynthia roretzi: 6.5 [Lindsay 2004]
Stability in Halocynthia roretzi: bovine serum albumin stabilizes [Sawada 1984a]; non-ionic detergents such as Brij 35, Triton X-100, Tween 80 at concentrations between 0.005% and 0.1% stabilize [Sawada 1984a]; stable in presence of contaminating proteins, very labile in their absence [Sawada 1984a]; stabilized by nonionic detergents (Brij 35, Tween 80 or Triton X-100) at 0.005% [Lindsay 2004]

References:
[Sawada 1984a] Sawada, H.; Yokosawa, H.; Ishii, S. Purification and characterization of two types of trypsin-like enzymes from sperm of the ascidian (Prochordata) Halocynthia roretzi. Evidence for the presence of spermosin, a novel acrosin-like enzyme (1984), J. Biol. Chem., 259, 2900-2904.
[Sawada 1984b] Sawada, H.; Yokosawa, H.; Someno, T.; Saino, T.; Ishii, S. Evidence for the participation of two sperm proteases, spermosin and acrosin, in fertilization of the ascidian, Halocynthia roretzi: inhibitory effects of leupeptin analogs on enzyme activities and fertilization (1984), Dev. Biol., 105, 246-249.
[Sawada 1996a] Sawada, H.; Iwasaki, K.; Kihara-Negishi, F.; Ariga, H.; Yokosawa, H. Localization, expression, and the role in fertilization of spermosin, an ascidian sperm trypsin-like protease (1996), Biochem. Biophys. Res. Commun., 222, 499-504.
[Sawada 1996b] Sawada, H.; Someno, T. Substrate specificity of ascidian sperm trypsin-like proteases, spermosin and acrosin (1996), Mol. Reprod. Dev., 45, 240-243.
[Sawada 1986] Sawada, H.; Yokosawa, H.; Numakunai, T.; Ishii, S. Timing of action of sperm proteases in ascidian fertilization (1986), Experientia, 42, 74-75.
[Kodama 2002] Kodama, E.; Baba, T.; Kohno, N.; Satoh, S.; Yokosawa, H.; Sawada, H. Spermosin, a trypsin-like protease from ascidian sperm: cDNA cloning, protein structures and functional analysis (2002), Eur. J. Biochem., 269, 657-663.
[Lindsay 2004] Lindsay, L.L. Spermosin (2004), Handbook of proteolytic enzymes (Barrett, A. J. , Rawlings, N. D. , Woessner, J. F. , eds. ) Academic Press, 2, 1567-1569.